Damage-control phosphatase ARMT1 (gene ARMT1, UniProt A6H630, HMDBP13149); also called Acidic residue methyltransferase 1, Protein-glutamate O-methyltransferase, Sugar phosphate phosphatase ARMT1

Organism: Mus musculus
EC: 3.1.3.-, 2.1.1.-
Specific function: Metal-dependent phosphatase that shows phosphatase activity against several substrates, including fructose-1-phosphate and fructose-6-phosphate (By similarity). Its preference for fructose-1-phosphate, a strong glycating agent that causes DNA damage rather than a canonical yeast metabolite, suggests a damage-control function in hexose phosphate metabolism (By similarity). Has also been shown to have O-methyltransferase activity that methylates glutamate residues of target proteins to form gamma-glutamyl methyl ester residues (By similarity). Possibly methylates PCNA, suggesting it is involved in the DNA damage response (By similarity).
Domains: DUF89 (PF01937)

Gene Ontology:
Biological process: regulation of response to DNA damage stimulus; response to DNA damage stimulus; methylation
Molecular function: protein-glutamate O-methyltransferase activity; protein carboxyl O-methyltransferase activity; fructose-1-phosphatase activity; fructose 6-phosphate aldolase activity; metal ion binding; S-adenosylmethionine-dependent methyltransferase activity; phosphatase activity; enzyme binding

References:
PMID 15489334, PMID 16141072, PMID 21183079, PMID 19468303